Reaction: ADP + H+ + NADPH + O2 + ent-Kaurene <-> H2O + NADP+ + Kaur-16-en-18-ol (SABIO-RK)